Reaction: (S)-2-methyl-3-oxosuccinic acid (MNXM1105739) = CO2 (MNXM13) + 2-oxobutanoate (MNXM159) + H(+) (MNXM1)
Mass and charge balanced.
Compounds:
- (S)-2-methyl-3-oxosuccinic acid (MNXM1105739; chebi:6885), C5H6O5, charge 0, SMILES C[C@H](C(=O)O)C(=O)C(=O)O
- CO2 (MNXM13; chebi:16526), CO2, charge 0, SMILES O=C=O
- 2-oxobutanoate (MNXM159; chebi:16763), C4H5O3, charge -1, SMILES CCC(=O)C(=O)[O-]
- H(+) (MNXM1; mnx:PROTON), H, charge 1, SMILES [H+]

The same reaction in each source database:
- KEGG: Methyloxaloacetate <=> 2-Oxobutanoate + CO2
- MetaCyc: H+ + 2-methyl-3-oxosuccinate => 2-oxobutanoate + CO2
- Rhea: 3-carboxy-2-oxobutanoate + H(+) = 2-oxobutanoate + CO2
- ModelSEED: CO2 + 2-Oxobutyrate = H+ + Methyloxaloacetate

Names: methyloxaloacetate carboxy-lyase (2-oxobutanoate-forming); R00995; oxaloacetate decarboxylase
EC numbers: 4.1.1.112 (oxaloacetate decarboxylase); 4.1.1.3 (Transferred entry: 4.1.1.112 and 7.2.4.2)
Source identifiers: KEGG R00995, MetaCyc RXN-7746, Rhea 25767, ModelSEED rxn00736
MetaNetX MNXR192572
